Regulon: THF regulon
Species: Streptococcus mutans UA159
Database: RegPrecise 3
Biological process: Folate metabolism
Effector: Tetrahydrofolate
Regulator family: RF01831
Regulog: THF - Streptococcaceae
Regulator type: RNA regulatory element
Size: 1 genes in 1 operons
Method: comparative genomics reconstruction; positions are relative to the first gene's start codon

Regulated operons:
- folT. Element: GCACAGAGTAGATGA... at -146 (score 69.2). Genes: folT (SMU.600c): Substrate-specific component FolT of folate ECF transporter.
